# CASP7 (caspase 7)

Organism: Homo sapiens
Source: PhosphoSitePlus regulatory sites

Modified sites with a known effect (3):
- S30 phosphorylation: DAKPDRSsFVPSLFS | function: activity, inhibited | process: cell growth, induced; apoptosis, inhibited | protein binding: CASP9 (disrupted) | PMID 21555521; 27889207
- T173 phosphorylation: FRGDRCKtLLEKPKL | domain Peptidase_C14 | function: activity, inhibited | process: apoptosis, inhibited | note: caspase7 cleavage supressed | PMID 21555521
- S239 phosphorylation: WRSPGRGsWFVQALC | domain Peptidase_C14 | function: enzymatic activity, inhibited; activity, inhibited | process: cell growth, induced; apoptosis, inhibited | PMID 21555521; 27889207

Protein type: Apoptosis; EC 3.4.22.60; Endoplasmic reticulum; Mitochondrial; Protease
UniProt: P55210
